Organism: Homo sapiens

Regulation collected from pathway and interaction resources:
- Binding partners, no direction known: ABL1 [DOMINO, SPIKE; PMID 17474147]; CRK [DOMINO, SPIKE; PMID 17474147]; FYN [DOMINO, SPIKE; PMID 17474147]; GRB2 [DOMINO, SPIKE; PMID 17474147]; NCK1 [DOMINO, SPIKE; PMID 17474147]; PIK3R1 [DOMINO, SPIKE; PMID 17474147]; PLCG1 [DOMINO, InnateDB, SPIKE; PMID 17474147]; SRC [DOMINO, SPIKE; PMID 17474147]

Intercellular roles and location: intracellular, ion channel, plasma membrane, transporter

Target: DLGAP3
Identifier: O95886
Protein name: DLG-associated protein 3